Compound: Hematite
KEGG compound C19555

[Properties]
* Formula: Fe2O3
* Exact mass: 159.8546
* Mol weight: 159.69

[Cross-references]
* CAS: 1317-60-8
* PubChem: 124490227
